hsa-miR-1289
Mus musculus, miRTarBase

Content: experimentally tested microRNA to target interactions; genes are those of the organism named

Weak evidence from HITS-CLIP聽, PMID 24038734 (1):
- Ang (angiogenin, ribonuclease, RNase A family, 5)
